# RHO1 GDP-GTP exchange protein 1/2
KEGG ortholog K19842
Symbol: ROM1_2

[Pathways]
- MAPK signaling pathway - yeast (map04011)

[Genes in model organisms]
- Saccharomyces cerevisiae (budding yeast): ROM1, ROM2
- Schizosaccharomyces pombe (fission yeast): rgf1, rgf2

[Cross-references]
- COG: COG5422
- GO: 0005085

[References]
- Ozaki K et al. Rom1p and Rom2p are GDP/GTP exchange proteins (GEPs) for the Rho1p small GTP binding protein in Saccharomyces cerevisiae. EMBO J 15:2196-207 (1996) PMID:8641285
- Park JI et al. Rom2p, the Rho1 GTP/GDP exchange factor of Saccharomyces cerevisiae, can mediate stress responses via the Ras-cAMP pathway. J Biol Chem 280:2529-35 (2005) PMID:15545276
